Functional roles, each with the reactions it catalyses.

Glyoxylate carboligase (EC 4.1.1.47)
  2 Glyoxalate + H+ <=> CO2 + Tartronate semialdehyde (rxn00010)
2-dehydro-3-deoxyglucarate aldolase (EC 4.1.2.20)
  5-Dehydro-4-deoxy-D-glucarate <=> Pyruvate + Tartronate semialdehyde (rxn01990)
  Pyruvate + Tartronate semialdehyde <=> 2-Dehydro-3-deoxy-D-glucarate (rxn02346)
Tartrate decarboxylase (EC 4.1.1.73)
  NAD + D-Malate <=> NADH + CO2 + Pyruvate (rxn00160)
  H+ + Tartrate => CO2 + Glycerate (rxn01285)
  NAD + meso-Tartrate <=> NADH + H+ + Oxaloglycolate (rxn01847)
  NAD + Tartrate <=> NADH + H+ + Oxaloglycolate (rxn04143)
Pyruvate kinase (EC 2.7.1.40)
  ATP + Pyruvate <=> ADP + Phosphoenolpyruvate + H+ (rxn00148)
Hydroxypyruvate reductase (EC 1.1.1.81)
  NADPH + Glyoxalate + H+ => NADP + Glycolate (rxn00324)
  NADH + Glyoxalate + H+ => NAD + Glycolate (rxn00512)
  NAD + Glycerate <=> NADH + H+ + Hydroxypyruvate (rxn01011)
  NADP + Glycerate <=> NADPH + H+ + Hydroxypyruvate (rxn01013)
Hydroxypyruvate isomerase (EC 5.3.1.22)
  Hydroxypyruvate <=> Tartronate semialdehyde (rxn01015)
2-hydroxy-3-oxopropionate reductase (EC 1.1.1.60)
  NAD + Glycerate <=> NADH + H+ + Tartronate semialdehyde (rxn01280)
  NADP + Glycerate <=> NADPH + H+ + Tartronate semialdehyde (rxn01281)
D-glycerate 2-kinase (EC 2.7.1.-)
  ATP + Glycerate <=> ADP + H+ + 3-Phosphoglycerate (rxn01102)
Glycerate kinase (EC 2.7.1.31)
  ATP + Glycerate <=> ADP + H+ + 3-Phosphoglycerate (rxn01102)

These steps belong to the SEED subsystem Glyoxylate-Hydroxypyruvate Conversion.
Class: Experimental Subsystems